SB 203580 (part 3 of 6)
Homo sapiens, Comparative Toxicogenomics Database, MeSH C093642

- SB 203580 promotes the reaction [sodium arsenite results in increased expression of FOS mRNA] (PMID 12547826)
- SB 203580 inhibits the reaction [Cadmium Chloride results in decreased activity of FOXO3 protein] (PMID 23673518)
- SB 203580 inhibits the reaction [Cadmium Chloride results in increased phosphorylation of FOXO3 protein] (PMID 23673518)
- SB 203580 inhibits the reaction [Gallic Acid results in increased expression of GABPA protein] (PMID 16308312)
- Troglitazone promotes the reaction [SB 203580 results in increased expression of GADD45A mRNA] (PMID 15064713)
- SB 203580 inhibits the reaction [Chitosan results in increased expression of GCG mRNA] (PMID 23611362)
- SB 203580 inhibits the reaction [Chitosan results in increased secretion of GCG protein] (PMID 23611362)
- SB 203580 inhibits the reaction [Plant Extracts results in increased expression of GCLC protein] (PMID 30626086)
- SB 203580 inhibits the reaction [sodium arsenite results in increased expression of GCLC protein] (PMID 25201354)
- SB 203580 inhibits the reaction [Quercetin results in increased expression of GCLM mRNA] (PMID 22197970)
- [SB 203580 co-treated with 1-(5-Isoquinolinesulfonyl)-2-Methylpiperazine] inhibits the reaction [jasplakinolide results in increased expression of GDF15 protein] (PMID 23996089)
- [SB 203580 co-treated with 1-(5-Isoquinolinesulfonyl)-2-Methylpiperazine] inhibits the reaction [latrunculin B results in increased expression of GDF15 protein] (PMID 23996089)
- [SB 203580 co-treated with 1-(5-Isoquinolinesulfonyl)-2-Methylpiperazine] inhibits the reaction [Tetradecanoylphorbol Acetate results in increased expression of GDF15 protein] (PMID 23996089)
- SB 203580 inhibits the reaction [rottlerin results in increased expression of GDF15 protein] (PMID 22410117)
- SB 203580 inhibits the reaction [Silybin results in increased expression of GDF15 protein] (PMID 24440808)
- SB 203580 inhibits the reaction [Fulvestrant promotes the reaction [NEDD4 protein binds to and results in increased ubiquitination of GJA1 protein]] (PMID 29180066)
- SB 203580 inhibits the reaction [Fulvestrant results in decreased expression of GJA1 mRNA] (PMID 29180066)
- SB 203580 inhibits the reaction [Fulvestrant results in decreased expression of GJA1 protein] (PMID 29180066)
- pyrazolanthrone promotes the reaction [SB 203580 inhibits the reaction [Arsenic Trioxide results in increased activity of GLB1 protein]] (PMID 31734849)
- SB 203580 inhibits the reaction [Arsenic Trioxide results in increased activity of GLB1 protein] (PMID 31734849)
- SB 203580 promotes the reaction [pyrazolanthrone inhibits the reaction [Arsenic Trioxide results in increased activity of GLB1 protein]] (PMID 31734849)
- SB 203580 inhibits the reaction [Quercetin results in increased expression of GPX1 mRNA] (PMID 22197970)
- SB 203580 inhibits the reaction [Paraquat results in increased cleavage of GSDMD protein] (PMID 38237652)
- SB 203580 inhibits the reaction [Quercetin results in increased expression of GSR mRNA] (PMID 22197970)
- SB 203580 inhibits the reaction [Quercetin results in increased expression of GSTP1 mRNA] (PMID 22197970)
- SB 203580 inhibits the reaction [Hydrogen Peroxide results in increased expression of HBEGF mRNA] (PMID 12676768)
- SB 203580 inhibits the reaction [Sodium Chloride results in increased expression of HBEGF mRNA] (PMID 26800359)
- SB 203580 inhibits the reaction [vanadium pentoxide results in increased expression of HBEGF mRNA] (PMID 11159045, 12676768)
- SB 203580 inhibits the reaction [cobaltous chloride results in increased activity of HIF1A protein] (PMID 17082639)
- SB 203580 inhibits the reaction [cobaltous chloride results in increased expression of HIF1A mRNA] (PMID 27297870)
- SB 203580 inhibits the reaction [cobaltous chloride results in increased expression of HIF1A protein] (PMID 17082639, 27297870)
- SB 203580 inhibits the reaction [Lapatinib inhibits the reaction [sodium arsenite results in increased expression of HIF1A protein]] (PMID 32890875)
- SB 203580 inhibits the reaction [manganese chloride results in increased expression of and results in increased activity of and results in increased stability of HIF1A protein] (PMID 20152896)
- SB 203580 inhibits the reaction [manganese chloride results in increased expression of and results in increased activity of HIF1A protein] (PMID 20152896)
- SB 203580 inhibits the reaction [[nickel sulfate co-treated with Dinoprostone] results in increased expression of HIF1A protein] (PMID 23526216)
- SB 203580 inhibits the reaction [nickel sulfate results in increased expression of HIF1A protein] (PMID 23526216)
- SB 203580 inhibits the reaction [Oxygen deficiency results in increased expression of HIF1A protein] (PMID 13679210)
- SB 203580 inhibits the reaction [sodium arsenite results in increased expression of HIF1A protein] (PMID 12482858)
- [U 0126 co-treated with SB 203580] inhibits the reaction [[nickel sulfate co-treated with macrophage stimulatory lipopeptide 2] results in increased expression of HIF1A protein] (PMID 20600219)
- [2-(2-amino-3-methoxyphenyl)-4H-1-benzopyran-4-one co-treated with SB 203580] inhibits the reaction [Quercetin results in increased activity of HMOX1 protein] (PMID 17433488)
- 2-(2-amino-3-methoxyphenyl)-4H-1-benzopyran-4-one promotes the reaction [SB 203580 inhibits the reaction [Quercetin promotes the reaction [Ethanol results in increased activity of HMOX1 protein]]] (PMID 17433488)
- SB 203580 inhibits the reaction [10-nitro-oleic acid results in increased expression of HMOX1 protein] (PMID 23845594)
- SB 203580 inhibits the reaction [2-butenal results in increased expression of HMOX1 mRNA] (PMID 21238556)
- SB 203580 inhibits the reaction [2-butenal results in increased expression of HMOX1 protein] (PMID 21238556)
- SB 203580 inhibits the reaction [4-hydroxy-2-nonenal results in increased expression of HMOX1 protein] (PMID 23845594)
- SB 203580 inhibits the reaction [Cadmium results in increased expression of HMOX1 protein] (PMID 14647439)
- SB 203580 inhibits the reaction [coniferaldehyde results in increased expression of HMOX1 protein] (PMID 26275128)
- SB 203580 inhibits the reaction [Curcumin results in increased expression of HMOX1 protein] (PMID 18357586)
- SB 203580 inhibits the reaction [Dimethyl Fumarate results in increased expression of HMOX1 protein] (PMID 20961405)
- SB 203580 inhibits the reaction [gallium nitrate results in increased expression of HMOX1 protein] (PMID 18586083)
- SB 203580 inhibits the reaction [Hemin results in increased expression of HMOX1 protein] (PMID 14647439)
- SB 203580 inhibits the reaction [kahweol results in increased expression of and results in increased activity of HMOX1 protein] (PMID 31306736)
- SB 203580 inhibits the reaction [lead acetate results in increased expression of HMOX1 protein] (PMID 26542248)
- SB 203580 inhibits the reaction [Plant Extracts results in increased expression of HMOX1 protein] (PMID 30626086)
- SB 203580 inhibits the reaction [Potassium Dichromate results in increased expression of HMOX1 mRNA] (PMID 18332044)
- SB 203580 inhibits the reaction [Quercetin promotes the reaction [Ethanol results in increased activity of HMOX1 protein]] (PMID 17433488)
- SB 203580 inhibits the reaction [Quercetin results in increased activity of HMOX1 protein] (PMID 17433488)
- SB 203580 inhibits the reaction [Quercetin results in increased expression of HMOX1 mRNA] (PMID 25881548, 27454768)
- SB 203580 inhibits the reaction [Ritonavir results in increased expression of HMOX1 protein] (PMID 15504750)
- SB 203580 inhibits the reaction [Silver results in increased expression of HMOX1 protein] (PMID 22036727)
- SB 203580 inhibits the reaction [Simvastatin results in increased expression of HMOX1 mRNA] (PMID 20594940)
- SB 203580 inhibits the reaction [sodium arsenite results in increased expression of HMOX1 protein] (PMID 26404762)
- SB 203580 inhibits the reaction [Sulindac promotes the reaction [Arsenic Trioxide results in increased expression of HMOX1 protein]] (PMID 18636201)
- SB 203580 inhibits the reaction [tricarbonyldichlororuthenium (II) dimer results in increased expression of HMOX1 protein] (PMID 24211270, 26385185)
- SB 203580 promotes the reaction [2-(2-amino-3-methoxyphenyl)-4H-1-benzopyran-4-one inhibits the reaction [Quercetin promotes the reaction [Ethanol results in increased activity of HMOX1 protein]]] (PMID 17433488)
- SB 203580 inhibits the reaction [Arsenic Trioxide results in increased expression of HSPA5 protein] (PMID 34560123)
- SB 203580 inhibits the reaction [honokiol results in increased expression of HSPA5 protein] (PMID 33550458)
- SB 203580 inhibits the reaction [Indomethacin results in increased expression of HSPA5 protein] (PMID 17341418)
- SB 203580 inhibits the reaction [IL1B protein results in increased phosphorylation of HSPB1 protein] (PMID 10903806)
- SB 203580 inhibits the reaction [Methotrexate results in increased expression of HSPB1 protein] (PMID 19100307)
- SB 203580 inhibits the reaction [Fluorouracil results in increased phosphorylation of HSPB2 protein] (PMID 18757417)
- SB 203580 inhibits the reaction [Chenodeoxycholic Acid results in increased expression of ICAM1 mRNA] (PMID 16582018)
- SB 203580 inhibits the reaction [Lipopolysaccharides results in increased expression of ICAM1 protein] (PMID 22226621)
- SB 203580 inhibits the reaction [Particulate Matter results in increased expression of ICAM1 mRNA] (PMID 10792388)
- SB 203580 inhibits the reaction [TNF results in increased expression of ICAM1 protein] (PMID 19020780)
- SB 203580 inhibits the reaction [Vehicle Emissions results in increased expression of ICAM1 mRNA] (PMID 10792388)
- SB 203580 inhibits the reaction [Vehicle Emissions results in increased expression of ICAM1 protein] (PMID 10792388)
- [2-(2-amino-3-methoxyphenyl)-4H-1-benzopyran-4-one co-treated with SB 203580] inhibits the reaction [[IL1B protein co-treated with IFNG protein] results in increased chemical synthesis of Nitrites] (PMID 10903806)
- [SB 203580 co-treated with 2-(2-amino-3-methoxyphenyl)-4H-1-benzopyran-4-one] results in decreased susceptibility to [IL1B protein co-treated with IFNG protein] (PMID 10903806)
- SB 203580 inhibits the reaction [deoxynivalenol inhibits the reaction [[IFNG protein co-treated with TNF protein co-treated with IL1B protein] results in increased expression of NOS2 protein]] (PMID 25766886)
- SB 203580 inhibits the reaction [[IFNG protein co-treated with IL1B protein co-treated with TNF protein] results in increased expression of NOS2 mRNA] (PMID 25352548)
- SB 203580 inhibits the reaction [IFNG protein results in increased phosphorylation of STAT1 protein] (PMID 16355272)
- SB 203580 inhibits the reaction [[IL12A protein binds to IL12B protein] which results in increased expression of IFNG protein] (PMID 10952721)
- SB 203580 inhibits the reaction [nickel monoxide results in decreased expression of IFNG protein] (PMID 35006638)
- SB 203580 inhibits the reaction [IGF2 protein results in increased expression of STS mRNA] (PMID 24055520)
- SB 203580 inhibits the reaction [Drugs, Chinese Herbal results in increased secretion of IL10 protein] (PMID 15894585)
- SB 203580 inhibits the reaction [Lipopolysaccharides results in increased expression of IL10 mRNA] (PMID 21135123)
- SB 203580 inhibits the reaction [Lipopolysaccharides results in increased secretion of IL10 protein] (PMID 17698565)
- SB 203580 inhibits the reaction [Methotrexate results in increased expression of IL10 protein] (PMID 19100307)
- SB 203580 inhibits the reaction [nickel monoxide results in decreased expression of IL10 protein] (PMID 35006638)
- SB 203580 inhibits the reaction [Poly I-C results in increased secretion of IL10 protein] (PMID 17698565)
- SB 203580 inhibits the reaction [Polysaccharides results in increased secretion of IL10 protein] (PMID 15894585)
- SB 203580 inhibits the reaction [Zymosan results in increased secretion of IL10 protein] (PMID 17698565)
- SB 203580 inhibits the reaction [Formaldehyde results in increased expression of IL11 mRNA] (PMID 22138297)
- SB 203580 inhibits the reaction [Formaldehyde results in increased secretion of IL11 protein] (PMID 22138297)
- SB 203580 inhibits the reaction [Drugs, Chinese Herbal results in increased secretion of [IL12A protein binds to IL12B protein]] (PMID 15894585)
- SB 203580 inhibits the reaction [Polysaccharides results in increased secretion of [IL12A protein binds to IL12B protein]] (PMID 15894585)
- SB 203580 inhibits the reaction [2,2-dichloroacetyl chloride results in increased expression of IL12B mRNA] (PMID 33930529)
- SB 203580 inhibits the reaction [Drugs, Chinese Herbal results in increased secretion of IL12B protein] (PMID 15894585)
- SB 203580 inhibits the reaction [nickel sulfate results in increased secretion of IL12B protein] (PMID 19101624, 20525893)
- SB 203580 inhibits the reaction [Polysaccharides results in increased secretion of IL12B protein] (PMID 15894585)
- SB 203580 inhibits the reaction [IL17A protein promotes the reaction [TNF protein results in increased expression of IL6 mRNA]] (PMID 12016129)
- SB 203580 inhibits the reaction [IL17A protein results in increased expression of IL6 protein] (PMID 12016129)
- SB 203580 inhibits the reaction [IL18 protein results in increased expression of PTEN mRNA] (PMID 18215737)
- SB 203580 inhibits the reaction [IL18 protein results in increased phosphorylation of and results in increased activity of RELA protein] (PMID 18215737)
- SB 203580 inhibits the reaction [[IL1A co-treated with PDGFB] results in increased secretion of MMP9 protein] (PMID 15728660)
- SB 203580 inhibits the reaction [IL1A protein results in increased secretion of IL6 protein] (PMID 16532021)
- SB 203580 inhibits the reaction [IL1A results in increased expression of PTGS2 mRNA] (PMID 14742690)
- SB 203580 inhibits the reaction [IL1A results in increased expression of PTGS2 protein] (PMID 14742690)
- SB 203580 analog inhibits the reaction [IL1B results in increased expression of MMP13 mRNA] (PMID 19656660)
- SB 203580 analog inhibits the reaction [IL1B results in increased expression of PTGS2 mRNA] (PMID 19656660)
- [SB 203580 co-treated with 2-(2-amino-3-methoxyphenyl)-4H-1-benzopyran-4-one] inhibits the reaction [IL1B protein results in increased chemical synthesis of Nitrites] (PMID 10903806)
- SB 203580 inhibits the reaction [IL1B protein results in decreased expression of TNFRSF11B protein] (PMID 22727857)
- SB 203580 inhibits the reaction [IL1B protein results in increased expression of IL6 protein] (PMID 22727857)
- SB 203580 inhibits the reaction [IL1B protein results in increased expression of PTGS2 protein] (PMID 11854442)
- SB 203580 inhibits the reaction [IL1B protein results in increased phosphorylation of MAPK1 protein] (PMID 22727857)
- SB 203580 inhibits the reaction [IL1B protein results in increased phosphorylation of MAPK3 protein] (PMID 22727857)
- SB 203580 inhibits the reaction [IL1B protein results in increased secretion of Dinoprostone] (PMID 22727857)
- SB 203580 inhibits the reaction [IL1B results in increased expression of PTGS2 mRNA] (PMID 19656660)
- SB 203580 inhibits the reaction [Lipopolysaccharides results in increased expression of IL1B protein] (PMID 28629242)
- SB 203580 inhibits the reaction [Methotrexate results in increased expression of IL1B protein] (PMID 19100307)
- SB 203580 inhibits the reaction [Mustard Gas results in increased expression of IL1B protein] (PMID 15251176)
- SB 203580 inhibits the reaction [nickel monoxide results in increased expression of IL1B protein] (PMID 35006638)
- SB 203580 inhibits the reaction [[Tetradecanoylphorbol Acetate co-treated with Calcimycin] results in increased expression of IL1B mRNA] (PMID 23535185)
- SB 203580 promotes the reaction [bufalin results in increased expression of IL1B mRNA] (PMID 10712238)
- SB 203580 affects the reaction [Methotrexate results in increased expression of IL2 protein] (PMID 19100307)
- SB 203580 inhibits the reaction [norcantharidin inhibits the reaction [[Ionomycin co-treated with Tetradecanoylphorbol Acetate] results in increased secretion of IL2 protein]] (PMID 21075198)
- SB 203580 inhibits the reaction [nickel sulfate results in increased expression of IL27 mRNA] (PMID 30421605)
- SB 203580 inhibits the reaction [Methadone results in increased expression of IL4 mRNA] (PMID 23965172)
- SB 203580 inhibits the reaction [Methotrexate results in decreased expression of IL4 protein] (PMID 19100307)
- SB 203580 inhibits the reaction [Morphine results in increased expression of IL4 mRNA] (PMID 23965172)
- magnolin promotes the reaction [SB 203580 inhibits the reaction [Tetradecanoylphorbol Acetate results in increased expression of IL6 mRNA]] (PMID 30919561)
- magnolin promotes the reaction [SB 203580 inhibits the reaction [Tetradecanoylphorbol Acetate results in increased secretion of IL6 protein]] (PMID 30919561)
- SB 203580 affects the reaction [Methotrexate results in decreased expression of IL6 protein] (PMID 19100307)
- SB 203580 inhibits the reaction [7-ketocholesterol results in increased expression of IL6 mRNA] (PMID 18515973)
- SB 203580 inhibits the reaction [[Cadmium Chloride results in increased abundance of Cadmium] which results in increased expression of IL6 mRNA] (PMID 30478740)
- SB 203580 inhibits the reaction [Cadmium Chloride results in increased expression of and results in increased secretion of IL6 protein] (PMID 35122928)
- SB 203580 inhibits the reaction [cobaltous chloride results in increased secretion of IL6 protein] (PMID 19101624)
- SB 203580 inhibits the reaction [doxifluridine results in increased expression of IL6 mRNA] (PMID 35147423)
- SB 203580 inhibits the reaction [doxifluridine results in increased secretion of IL6 protein] (PMID 35147423)
- SB 203580 inhibits the reaction [Fluorouracil results in increased expression of IL6 mRNA] (PMID 35147423)
- SB 203580 inhibits the reaction [hexabromocyclododecane results in increased expression of IL6 protein] (PMID 26718265)
- SB 203580 inhibits the reaction [Lipopolysaccharides results in increased expression of IL6 mRNA] (PMID 26862037)
- SB 203580 inhibits the reaction [Lipopolysaccharides results in increased expression of IL6 protein] (PMID 20307528, 26862037)
- SB 203580 inhibits the reaction [Lipopolysaccharides results in increased secretion of IL6 protein] (PMID 17698565)
- SB 203580 inhibits the reaction [melamine results in increased expression of IL6 mRNA] (PMID 22915474)
- SB 203580 inhibits the reaction [Mustard Gas results in increased expression of IL6 protein] (PMID 15251176, 20143454)
- SB 203580 inhibits the reaction [Mustard Gas results in increased secretion of IL6 protein] (PMID 22036725)
- SB 203580 inhibits the reaction [nickel monoxide results in increased expression of IL6 protein] (PMID 35006638)
- SB 203580 inhibits the reaction [[nickel sulfate co-treated with macrophage stimulatory lipopeptide 2] results in increased secretion of IL6 protein] (PMID 20600219)
- SB 203580 inhibits the reaction [nickel sulfate results in increased expression of IL6 protein] (PMID 35499276)
- SB 203580 inhibits the reaction [nickel sulfate results in increased secretion of IL6 protein] (PMID 19101624)
- SB 203580 inhibits the reaction [OSM protein results in increased expression of and results in increased secretion of IL6 protein] (PMID 21548952)
- SB 203580 inhibits the reaction [OSM protein results in increased expression of IL6 mRNA] (PMID 21548952)
- SB 203580 inhibits the reaction [Particulate Matter results in increased expression of IL6 mRNA] (PMID 29979839)
- SB 203580 inhibits the reaction [Particulate Matter results in increased secretion of IL6 protein] (PMID 27295300)
- SB 203580 inhibits the reaction [pentabromodiphenyl ether results in increased expression of IL6 protein] (PMID 24184330)
- SB 203580 inhibits the reaction [Poly I-C results in increased secretion of IL6 protein] (PMID 17698565)
- SB 203580 inhibits the reaction [tetrabromobisphenol A results in increased expression of IL6 protein] (PMID 26718265)
- SB 203580 inhibits the reaction [[Tetradecanoylphorbol Acetate co-treated with Calcimycin] results in increased expression of IL6 mRNA] (PMID 23535185)
- SB 203580 inhibits the reaction [Tetradecanoylphorbol Acetate results in increased expression of IL6 mRNA] (PMID 30919561)
- SB 203580 inhibits the reaction [Tetradecanoylphorbol Acetate results in increased secretion of IL6 protein] (PMID 30919561)
- SB 203580 inhibits the reaction [TNF protein results in increased expression of IL6 mRNA] (PMID 18515973)
- SB 203580 inhibits the reaction [Tobacco Smoke Pollution analog results in increased expression of IL6 mRNA] (PMID 26763395)
- SB 203580 inhibits the reaction [Vehicle Emissions results in increased secretion of IL6 protein] (PMID 27295300)
- SB 203580 inhibits the reaction [Zymosan results in increased secretion of IL6 protein] (PMID 17698565)
- SB 203580 promotes the reaction [magnolin inhibits the reaction [Tetradecanoylphorbol Acetate results in increased expression of IL6 mRNA]] (PMID 30919561)
- SB 203580 promotes the reaction [magnolin inhibits the reaction [Tetradecanoylphorbol Acetate results in increased secretion of IL6 protein]] (PMID 30919561)
- SB 203580 results in decreased susceptibility to [lipopolysaccharide, Escherichia coli O111 B4 results in increased secretion of IL6 protein] (PMID 12794122)
- [SB 203580 co-treated with INS protein] inhibits the reaction [Glucose affects the localization of PDX1 protein] (PMID 11574405)
- SB 203580 inhibits the reaction [bisphenol A results in increased expression of IRS1 protein modified form] (PMID 29793316)
- SB 203580 inhibits the reaction [benz(a)anthracene results in increased expression of ITGA2 mRNA] (PMID 21635667)
- SB 203580 inhibits the reaction [benzo(k)fluoranthene results in increased expression of ITGA2 mRNA] (PMID 21635667)
- SB 203580 inhibits the reaction [indeno(1,2,3-cd)pyrene results in increased expression of ITGA2 mRNA] (PMID 21635667)
- SB 203580 inhibits the reaction [TGFB1 protein results in increased expression of ITGB6 mRNA] (PMID 21303922)
- SB 203580 inhibits the reaction [benz(a)anthracene results in increased expression of JUN mRNA] (PMID 21635667)
- SB 203580 inhibits the reaction [benzo(k)fluoranthene results in increased expression of JUN mRNA] (PMID 21635667)
- SB 203580 inhibits the reaction [Glucose results in increased phosphorylation of JUN protein] (PMID 19132243)
- SB 203580 inhibits the reaction [indeno(1,2,3-cd)pyrene results in increased expression of JUN mRNA] (PMID 21635667)
- SB 203580 inhibits the reaction [TGFB1 protein affects the localization of JUNB protein] (PMID 21303922)
- SB 203580 inhibits the reaction [TGFB1 protein results in increased expression of JUNB mRNA] (PMID 21303922)
- SB 203580 inhibits the reaction [TGFB1 protein results in decreased expression of KLF5 mRNA] (PMID 21712382)
- [Arachidonic Acid co-treated with SB 203580] results in decreased expression of KLF6 mRNA (PMID 22486562)
- SB 203580 inhibits the reaction [Calcium results in increased expression of KRT1 mRNA] (PMID 21524694)
- SB 203580 inhibits the reaction [Calcium results in increased expression of KRT1 protein] (PMID 21524694)
- SB 203580 inhibits the reaction [Mustard Gas results in increased expression of KRT1 mRNA] (PMID 21524694)
- SB 203580 inhibits the reaction [Mustard Gas results in increased expression of KRT1 protein] (PMID 21524694)
- SB 203580 inhibits the reaction [cyanoginosin LR results in increased phosphorylation of KRT18 protein] (PMID 22960429)
- SB 203580 inhibits the reaction [cyanoginosin LR results in increased phosphorylation of KRT8 protein] (PMID 22960429)
- SB 203580 inhibits the reaction [LEP protein inhibits the reaction [8-Bromo Cyclic Adenosine Monophosphate results in increased expression of STAR protein]] (PMID 19849856)
- SB 203580 inhibits the reaction [Vitamin K 3 results in increased expression of LEP mRNA] (PMID 16996477)
- SB 203580 inhibits the reaction [Calcium results in increased expression of LORICRIN mRNA] (PMID 21524694)
- SB 203580 inhibits the reaction [Calcium results in increased expression of LORICRIN protein] (PMID 21524694)
- SB 203580 inhibits the reaction [Mustard Gas results in increased expression of LORICRIN mRNA] (PMID 21524694)
- SB 203580 inhibits the reaction [Mustard Gas results in increased expression of LORICRIN protein] (PMID 21524694)
- SB 203580 inhibits the reaction [tanshinone results in decreased expression of LRP1 mRNA] (PMID 21165580)
- SB 203580 inhibits the reaction [15-hydroxy-5,8,11,13-eicosatetraenoic acid results in increased secretion of LYZ protein] (PMID 23355332)
- SB 203580 inhibits the reaction [Heme analog results in increased secretion of LYZ protein] (PMID 23355332)
- SB 203580 promotes the reaction [sodium arsenite results in increased expression of and results in increased lipidation of MAP1LC3B protein] (PMID 34861471)
- SB 203580 inhibits the reaction [[MAP2K6 gene mutant form results in increased activity of MAP2K6 protein] which results in increased susceptibility to Tetradecanoylphorbol Acetate] (PMID 27278863, 27278863)
